# Lingo1-Rtn4r-Tnfrsf19 complex

Organism: Mus musculus
Source: CORUM
Purification: coimmunoprecipitation
Reference: PMID 15694321

TROY (also known as TAJ), a TNF receptor family member selectively expressed in the adult nervous system, can form a functional receptor complex with NgR and LINGO-1 to mediate cellular responses to myelin inhibitors.

Subunits (3):
- Lingo1 (leucine rich repeat and Ig domain containing 1): Leucine-rich repeat and immunoglobulin-like domain-containing nogo receptor-interacting protein 1 
- Rtn4r (reticulon 4 receptor): Reticulon-4 receptor 
- Tnfrsf19 (tumor necrosis factor receptor superfamily, member 19): Tumor necrosis factor receptor superfamily member 19

Functions: nervous system development
